# MarR family transcriptional regulator, repressor for mepA
KEGG ortholog K18909
Symbol: mepR

Modules
* Multidrug resistance, efflux pump MepA (M00705)

Functional classification
* KEGG Orthology (KO) > Brite Hierarchies > Protein families: genetic information processing > Transcription factors
* KEGG Orthology (KO) > Brite Hierarchies > Protein families: signaling and cellular processes > Antimicrobial resistance genes
* Transcription factors > Prokaryotic type > Helix-turn-helix > MarR family
* Antimicrobial resistance genes > Gene sets > Multipdrug resistance modules > Multidrug resistance, efflux pump MepA

Cross-references
* COG: COG1846

References
* Kaatz GW et al. MepR, a repressor of the Staphylococcus aureus MATE family multidrug efflux pump MepA, is a substrate-responsive regulatory protein. Antimicrob Agents Chemother 50:1276-81 (2006) doi:10.1128/AAC.50.4.1276-1281.2006
* Kumaraswami M et al. Structural and biochemical characterization of MepR, a multidrug binding transcription regulator of the Staphylococcus aureus multidrug efflux pump MepA. Nucleic Acids Res 37:1211-24 (2009) doi:10.1093/nar/gkn1046
